OXR2 Increases Plant Defense against a Hemibiotrophic Pathogen via the Salicylic Acid Pathway
OXR2 Increases Plant Defense against a Hemibiotrophic Pathogen via the Salicylic Acid Pathway. Regina Mencia, et al. Plant Physiol. 2020 Oct;184(2):1112-1127. PMC7536703, F10

Model of the role of AtOXR2 in plant defense. AtOXR2 is part of a loop for the activation of the SA-mediated plant defense pathway. By increasing ROS levels, AtOXR2 induces SA synthesis. In turn, SA, pathogens, and oxidative stress (ROS) stimulate the expression of AtOXR2. Increased AtOXR2 expression modifies the intracellular cytosolic redox environment, producing an increment in total GSH content and inducing the translocation of NPR1 to the nucleus, thus increasing defense and preparing plants against a potential pathogen attack. Black arrows correspond to connections known and established by other authors. Blue arrows represent results previously published by our group (). Green-dotted arrows indicate original results presented in this work.
